OptFlux repository model iCyc792: Nicotinate and nicotinamide metabolism
Organism: an organism that the file does not name
14 reactions and 13 genes.
The model file names no subsystems; reactions are grouped by the subsystem or pathway that their identifiers have in BiGG, VMH, KEGG or MetaCyc, so a group may be only a fragment of its pathway.

1. ATP:NAD+ 2'-phosphotransferase, EC 2.7.1.23
   NAD + ATP → H+ + ADP + NADP  (cytosol)
   Genes: (PCC7424_4112) or (PCC7424_2015)

2. ATP:nicotinamide-nucleotide adenylyltransferase, EC 2.7.7.1
   H+ + ATP + Nicotinamide ribonucleotide ⇌ NAD + PPi  (cytosol)
   Genes: PCC7424_0292

3. L-aspartate oxidase, EC 1.4.3.16
   L-Aspartate + O2 → H2O2 + H+ + Iminoaspartate  (cytosol)
   Genes: PCC7424_0392

4. quinolinate synthase, EC 2.5.1.72
   Glycerone-phosphate + Iminoaspartate → 2 H2O + H+ + Phosphate + Quinolinate  (cytosol)
   Genes: PCC7424_0314

5. Nicotinate-nucleotide:pyrophosphate phosphoribosyltransferase, EC 2.4.2.19
   2 H+ + PRPP + Quinolinate → CO2 + PPi + Nicotinate ribonucleotide  (cytosol)
   Genes: PCC7424_1213

6. Nicotinate D-ribonucleotide:pyrophosphate phosphoribosyltransferase, EC 2.4.2.11
   PPi + Nicotinate ribonucleotide ⇌ H+ + PRPP + Niacin  (cytosol)
   Genes: PCC7424_0293

7. nicotinic acid mononucleotide pyrophosphorylase, EC 2.4.2.11
   H2O + ATP + PRPP + Niacin → ADP + PPi + Phosphate + Nicotinate ribonucleotide  (cytosol)
   Genes: PCC7424_0293

8. ATP:nicotinamide-nucleotide adenylyltransferase, EC 2.7.7.18
   H+ + ATP + Nicotinate ribonucleotide ⇌ PPi + Deamido-NAD  (cytosol)
   Genes: PCC7424_0292

9. Deamido-NAD+:L-glutamine amido-ligase (AMP-forming), EC 6.3.5.1
   H2O + ATP + L-Glutamine + Deamido-NAD → L-Glutamate + NAD + H+ + PPi + AMP  (cytosol)
   Genes: PCC7424_0290

10. Deamino-NAD+:ammonia ligase (AMP-forming), EC 6.3.1.5
   NH3 + ATP + Deamido-NAD → NAD + H+ + PPi + AMP  (cytosol)
   Genes: PCC7424_0290

11. Nicotinamide ribonucleotide phosphohydrolase, EC 3.1.3.5
   H2O + Nicotinamide ribonucleotide ⇌ H+ + Phosphate + N-Ribosylnicotinamide  (cytosol)
   Genes: PCC7424_3593

12. N-Ribosylnicotinamide ribohydrolase, EC 3.2.2.1
   H2O + N-Ribosylnicotinamide → H+ + D-Ribose + Nicotinamide  (cytosol)
   Genes: PCC7424_0624

13. Nicotinamide amidohydrolase, EC 3.5.1.19
   H2O + Nicotinamide → NH3 + Niacin  (cytosol)
   Genes: PCC7424_2694

14. NADPH:NAD+ oxidoreductase (B-specific), EC 1.6.1.1, 1.6.1.2, 1.6.1.3
   NAD + NADPH → NADH + NADP  (cytosol)
   Genes: PCC7424_4265 and PCC7424_4267